KNG1 (Homo sapiens): relations recorded in Comparative Toxicogenomics Database
This database curates links between chemicals and genes. Its gene-to-gene pairs are inferred by rule, often only because both genes are linked to the same chemical, so the cited papers may not show a direct effect.

KNG1 catalyses a step that precedes the step catalysed by AGT [PMID 10535458, 12672649, 17666345]; IFNG [PMID 10535458, 12672649, 28242320, 34352350]; INS [PMID 10535458, 12672649, 20960276, 26364587]; MPO [PMID 10535458, 12672649, 34085520]; NOS3 [PMID 10535458, 12672649, 20562903]; PTH [PMID 15363968, 15891005]; TNF [PMID 10535458, 12672649, 32613688]; VDR [PMID 15363968, 15883634, 16048257].
KNG1 changes the state of ALG2 [PMID 10535458, 15363968, 18054572, 18997320]; ALOX5 [PMID 7577949, 10535458, 15363968, 18054572]; ALPP [PMID 10535458, 15363968, 16815919, 18054572]; ANXA5 [PMID 10535458, 11578147, 15363968, 16076491, 18054572]; AOC1 [PMID 10535458, 12072962, 15363968, 18054572]; BID [PMID 10535458, 12672649, 15126337, 15363968, 18054572, 19284563]; CALM1 [PMID 10535458, 15363968, 15381065, 15628869, 18054572]; CAPN1 [PMID 10535458, 15363968, 18054572, 31398423]; CASP3 [PMID 10222263, 10535458, 12672649, 15126337]; CASP7 [PMID 10222263, 10535458, 12672649]; CASR [PMID 10535458, 15363968, 18054572]; CCL5 [PMID 10535458, 12672649, 13678430]; CDK5R1 [PMID 10535458, 15363968, 18054572, 18242949]; CP [PMID 10535458, 15363968, 17242517, 18054572]; CXCL10 [PMID 10535458, 12672649, 13678430]; CYCS [PMID 10222263, 10356289, 10358093, 10535458, 12672649]; F8 [PMID 10535458, 11513607, 15363968, 18054572]; GABBR1 [PMID 10535458, 15363968, 15627515, 18054572]; GABBR2 [PMID 10535458, 15363968, 15627515, 18054572]; GAST [PMID 9277405, 10535458, 15363968, 18054572]; GUCY1A1 [PMID 10535458, 12672649]; GUCY1B1 [PMID 10535458, 12672649]; HPRT1 [PMID 10535458, 12672649, 22303861, 28454271]; IDO1 [PMID 10535458, 12672649, 16834326]; IFNG [PMID 10535458, 12672649, 13678430].
KNG1 changes the state of IL10 [PMID 10535458, 12672649, 13678430]; IL1B [PMID 10535458, 15363968, 18054572, 21320518]; IL2 [PMID 10535458, 15363968, 18054572, 21320518]; IL5 [PMID 10535458, 12672649, 13678430]; ITGB1BP2 [PMID 10535458, 15363968, 18054572, 23184943]; ITIH1 [PMID 10535458, 15363968, 16768462, 18054572]; ITIH2 [PMID 10535458, 15363968, 16768462, 18054572]; LTB4R2 [PMID 11006272, 16674924]; MAPK1; MAPK3; MARCO [PMID 10535458, 15363968, 18054572, 18836211]; MGP [PMID 10535458, 15363968, 18054572, 18369157]; MMP2 [PMID 10535458, 15363968, 18054572, 22314268]; MMP9 [PMID 10535458, 15363968, 18054572, 22314268]; MT1A [PMID 10535458, 10548558, 12672649]; OCLN [PMID 10535458, 11054866, 15363968, 18054572]; PARP1 [PMID 10535458, 10811113, 12672649, 15126337, 16024610]; PCDH19 [PMID 10535458, 15363968, 18054572, 18469813]; PRL [PMID 6197504, 10535458, 15363968, 18054572]; PRLR [PMID 6197504, 10535458, 15363968, 18054572]; PTK2 [PMID 9388267, 9706149, 9755104, 10535458, 10640419, 10811113 and 11 more]; RYR1 [PMID 10535458, 15363968, 15381065, 15628869, 18054572]; S100A13 [PMID 10535458, 15363968, 16766622, 18054572]; S100A2 [PMID 10535458, 15363968, 17239974, 18054572]; S100A8 [PMID 10535458, 15363968, 17050004, 18054572].
KNG1 changes the state of S100A9 [PMID 10535458, 15363968, 17050004, 18054572]; SOD1 [PMID 10535458, 15363968, 18054572]; SUGT1 [PMID 10535458, 15363968, 18054572, 23184943]; TJP1 [PMID 10535458, 11054866, 15363968, 18054572]; TK1 [PMID 10535458, 12672649, 22303861, 28454271]; TNF [PMID 10535458, 12672649, 13678430]; TNFAIP6 [PMID 10535458, 15363968, 16768462, 18054572]; TNNC1 [PMID 10535458, 15363968, 18054572, 18212018]; UMOD [PMID 10535458, 15363968, 18054572, 35263610]; WNT5A [PMID 10535458, 15363968, 18054572, 24658506].
KNG1 controls consumption of ethanol [PMID 10535458, 12672649].
KNG1 controls expression of ABCG5 [PMID 23454145]; ACAT1 [PMID 23454145]; CFTR; HMGCR [PMID 23454145]; NPC1L1 [PMID 23454145].
KNG1 controls production of Ca ++ [PMID 10535458, 18054572]; nitric oxide [PMID 10535458, 12672649].
KNG1 has its state changed by ABCB1 [PMID 23896426, 25728017]; ABCG2 [PMID 23896426, 37660740]; ALAD [PMID 16341691, 19515364, 20510440, 23896426, 30025905, 30081045]; ALDH2 [PMID 23896426, 28212632]; ATOX1 [PMID 23896426, 32278528]; ATP7A [PMID 11350187, 14985339, 15467011, 15923132, 21336677, 23345593 and 5 more]; ATP7B [PMID 16549536, 23896426, 24368744, 24522273, 32278528]; BACH1 [PMID 23896426, 36096218]; CA1 [PMID 23720494, 23896426]; CLDN3 [PMID 23053666, 23896426]; CLDN4 [PMID 23053666, 23896426]; EGF [PMID 1502195, 23896426]; ESR1 [PMID 23896426, 31689473]; GCLC [PMID 23896426]; GCLM [PMID 23896426, 25728017]; GSTT1 [PMID 23896426, 25728017]; HECTD4 [PMID 23896426, 28212632]; HSPA1B [PMID 16513158, 23896426]; IFNA1 [PMID 16005709, 23896426]; IFNA13 [PMID 16005709, 23896426]; IFNG [PMID 19306086, 23896426]; IL1A [PMID 1502195, 9278552, 23896426]; IL1B [PMID 1502195, 23896426]; IL6 [PMID 16513158, 20471814, 21333594, 23896426]; LEP [PMID 10965932, 23896426].
KNG1 has its state changed by MCOLN1 [PMID 20864526, 23896426]; MIR182 [PMID 22045813, 23896426]; MIR183 [PMID 22045813, 23896426]; MIR96 [PMID 22045813, 23896426]; MT1A [PMID 22995156, 23896426]; MT2A [PMID 20303360, 21328412, 22005883, 23896426]; MTHFR [PMID 23896426, 24583748]; MYL2 [PMID 23896426, 28212632]; NBDY [PMID 23720494, 23896426]; NGB [PMID 19154338, 23896426]; PPCDC [PMID 23720494, 23896426]; PSEN1 [PMID 21239495, 23896426]; SCO1 [PMID 21563821, 23896426]; SCO2 [PMID 21563821, 23345593, 23896426]; SELENBP1 [PMID 23720494, 23896426]; SLC11A2 [PMID 12388109, 19306086, 22562489, 23896426, 25483413, 28904291]; SLC30A1 [PMID 18615482, 23896426]; SLC30A2 [PMID 17065149, 17126599, 17349999, 19494234, 19496757, 23896426]; SLC30A3 [PMID 17349999, 23896426]; SLC30A5 [PMID 17234632, 23896426]; SLC30A8 [PMID 16984975, 23896426]; SLC31A1 [PMID 23896426, 25594011, 32278528]; SLC31A2 [PMID 23896426, 24522273]; SLC39A1 [PMID 11301334, 12888280, 14525987, 15322118, 17126599, 23896426 and 1 more]; SLC39A14 [PMID 23896426, 28904291].
KNG1 has its state changed by SLC39A4 [PMID 12801924, 14709598, 15322118, 17126599, 17202136, 23896426]; SLC39A6 [PMID 12839489, 17126599, 18272141, 23896426]; SLC39A8 [PMID 18390834, 22345571, 23896426, 26102734, 34822840]; SLC47A1 [PMID 23896426, 27871888]; SLC47A2 [PMID 23896426, 27871888]; SLC4A7 [PMID 17687451, 23896426]; SLC8A1 [PMID 10329968, 23896426]; SMIM1 [PMID 23720494, 23896426]; STIM1 [PMID 23896426, 24953315]; TNF [PMID 7532385, 16513158, 19306086, 22345571, 23896426]; TRPC1 [PMID 23896426, 24953315]; TRPM7 [PMID 23896426, 30770447, 32080757]; TRPV5 [PMID 23896426, 23968883]; TRPV6 [PMID 21146870, 23896426, 23968883]; VDR [PMID 19515364, 20692022, 23433214, 23896426].
KNG1 is affected by 1-naphthyl isothiocyanate [PMID 27344345]; 17alpha-ethynylestradiol [PMID 27344345]; 17beta-estradiol [PMID 20106945]; 2,3,7,8-tetrachlorodibenzodioxine [PMID 20106945, 34747641]; 2,4,6-tribromophenol [PMID 31675489]; 2,4-dibromophenyl 2,4,6-tribromophenyl ether [PMID 31675489]; 2-(2-amino-3-methoxyphenyl)chromen-4-one [PMID 16674924]; 3,3',5,5'-tetrabromobisphenol A [PMID 31675489]; 3,4-dihydroxybenzaldehyde [PMID 29665407]; 5-fluorouracil [PMID 16391804]; Anatibant [PMID 15140628]; Copper; EC 3.4.15.1 (peptidyl-dipeptidase A) inhibitor [PMID 8009499]; GW 4064 [PMID 15307955]; O-methyleugenol [PMID 32234424]; Zinc deficiency; aflatoxin B1 [PMID 20106945, 27153756]; alpha-linolenic acid [PMID 15307955]; arachidonic acid [PMID 15307955]; benzo[a]pyrene [PMID 21871943, 32234424]; cadmium atom; chlorpromazine [PMID 27344345]; copper(II) sulfate [PMID 19549813]; cyclosporin A [PMID 20106945, 27989131]; decabromodiphenyl ether [PMID 31675489].
KNG1 is affected by dicrotophos [PMID 28302478]; docosahexaenoic acid [PMID 15307955]; icatibant [PMID 11104833, 15140628]; indometacin [PMID 1371395, 2270140]; irinotecan [PMID 16391804]; lead(0); lidocaine [PMID 1371395, 10655909]; menadione [PMID 20044591]; mepyramine [PMID 1371395]; methyltestosterone [PMID 27344345]; nafamostat [PMID 10655909]; nickel atom; olanzapine [PMID 25821032]; p-Methoxy-N-methylphenethylamine [PMID 1371395]; paracetamol [PMID 29067470]; perfluorononanoic acid [PMID 32588087]; perfluorooctanoic acid [PMID 25868421]; perindopril [PMID 11855668]; phenobarbital [PMID 35881160]; potassium dichromate [PMID 29665407]; propofol [PMID 10655909, 15983144]; quercetin [PMID 21632981]; silicon dioxide [PMID 25895662]; sodium arsenite [PMID 29301061, 37682722]; triglyceride [PMID 15983144].
KNG1 is affected by valproic acid [PMID 15901671, 29154799].
KNG1 is in a complex with BDKRB2.